One subsystem of iEKO11_1354, a genome-scale metabolic model of Escherichia coli KO11FL: 9 reactions and 5 genes.

1. Galactosyltransferase I  LPS R1 core synthesis
   R1 glucosyl glucosyl glucosyl inner core oligosaccharide lipid A with laurate + UDPgalactose → R1 galactosyl glucosyl glucosyl glucosyl inner core oligosaccharide lipid A with laurate + H+ + UDP  (cytosol)
   Genes: EKO11_0095
   MetaNetX MNXR100006

2. Galactosyltransferase II  LPS R1 core synthesis
   R1 galactosyl glucosyl glucosyl glucosyl inner core oligosaccharide lipid A with laurate + UDPgalactose → Core oligosaccharide lipid A with laurate + H+ + UDP  (cytosol)
   Genes: EKO11_0097
   MetaNetX MNXR100007

3. LPS heptose kinase II  LPS core synthesis
   ATP + Heptosyl phospho heptosyl heptosyl kdo2 lipidA with laurate → ADP + H+ + R1 inner core oligosaccharide lipid A E coli with laurate  (cytosol)
   Genes: EKO11_0096
   MetaNetX MNXR100601

4. Glucosyltransferase I LPS R1 core synthesis
   R1 glucosyl inner core oligosaccharide lipid A + UDPglucose → R1 glucosyl glucosyl inner core oligosaccharide lipid A + H+ + UDP  (cytosol)
   Genes: EKO11_0098
   MetaNetX MNXR143134

5. LPS heptose kinase II  LPS core synthesis
   ATP + Heptosyl-phospho-heptosyl-heptosyl-kdo2-lipidA → ADP + H+ + R1 inner core oligosaccharide lipid A E coli  (cytosol)
   Genes: EKO11_0096
   MetaNetX MNXR138513

6. Galactosyltransferase I  LPS R1 core synthesis
   R1 glucosyl glucosyl glucosyl inner core oligosaccharide lipid A + UDPgalactose → R1 galactosyl glucosyl glucosyl glucosyl inner core oligosaccharide lipid A + H+ + UDP  (cytosol)
   Genes: EKO11_0095
   MetaNetX MNXR100004

7. Galactosyltransferase II  LPS R1 core synthesis
   R1 galactosyl glucosyl glucosyl glucosyl inner core oligosaccharide lipid A + UDPgalactose → Core oligosaccharide lipid A + H+ + UDP  (cytosol)
   Genes: EKO11_0097
   MetaNetX MNXR100005

8. UDP-N-acetylglucosamine 4-epimerase, EC 5.1.3.7, 5.1.3.2
   UDP-N-acetyl-D-glucosamine → UDP-N-acetyl-D-galactosamine  (cytosol)
   Genes: EKO11_1761
   KEGG R00418; MetaNetX MNXR105027

9. Glucosyltransferase I LPS R1 core synthesis
   R1 glucosyl inner core oligosaccharide lipid A with laurate + UDPglucose → R1 glucosyl glucosyl inner core oligosaccharide lipid A with laurate + H+ + UDP  (cytosol)
   Genes: EKO11_0098
   MetaNetX MNXR143135

Subsystem: Lipopolysaccharide Biosynthesis,  Recycling